SCTR (secretin receptor)
Signalling relations curated in SPIKE. Organism: Homo sapiens.

- Member of: SECRETIN receptors (family)
- Interacts with: CALM3 [PMID 15670850]